Tetrachlorodibenzodioxin
Cricetulus griseus, Comparative Toxicogenomics Database, MeSH D013749

Tetrachlorodibenzodioxin results in decreased expression of mRNA:
- MOXD1, PHF19, PRKX, RYR3, WNT11 (PMID 34363982)

Tetrachlorodibenzodioxin results in increased activity of protein:
- AHR (PMID 18835349)

Tetrachlorodibenzodioxin results in increased expression of mRNA:
- CUNH2ORF68 (PMID 34363982)

Interactions in context:
- AHR protein affects the susceptibility to Tetrachlorodibenzodioxin (PMID 15324750)
- AHR protein results in increased susceptibility to Tetrachlorodibenzodioxin (PMID 15201442)
- Resveratrol inhibits the reaction [Tetrachlorodibenzodioxin results in increased activity of AHR protein] (PMID 18835349)
